Ncr1, natural cytotoxicity triggering receptor 1 (Macaca mulatta)
============================================================

Lipid-related gene in the LIPID MAPS Proteome Database (LMP012901). Gene ID 117547. UniProt Q9Z0H5.

Synonyms: Ly94; Nkp46; KILR-1; Nk-p46;
Alternate names: natural cytotoxicity triggering receptor 1; rAR-1; NKACTR; NK-p46); NK receptor KILR-1; activating receptor 1; rat-activating receptor 1; natural killer cell p46-related protein; lymphocyte antigen 94 homolog (activating NK-receptor; lymphocyte antigen 94 homolog (activating NK-receptor; NK-p46);
Map Location: 1q12
Summary: has similarity to immunoglobulins; expressed in NK cells [RGD, Feb 2006]
KEGG pathways: Natural killer cell mediated cytotoxicity
GO component: integral component of membrane (IEA); plasma membrane (IEA)
Domains: Immunoglobulin subtype; Immunoglobulin-like fold